Reaction: (6aS,11aS)-2-dimethylallyl-3,6a,9-trihydroxypterocarpan (MNXM1510) + H(+) (MNXM1) + O2 (MNXM735438) + NADPH (MNXM738702) = NADP(+) (MNXM5) + glyceollin I (MNXM734168) + 2 H2O (WATER)
Mass and charge balanced.
Compounds:
- (6aS,11aS)-2-dimethylallyl-3,6a,9-trihydroxypterocarpan (MNXM1510; chebi:50118), C20H20O5, charge 0, SMILES CC(C)=CCC1=CC2=C(C=C1O)OC[C@@]1(O)C3=C(C=C(O)C=C3)O[C@@H]21
- H(+) (MNXM1; mnx:PROTON), H, charge 1, SMILES [H+]
- O2 (MNXM735438; chebi:15379), O2, charge 0, SMILES O=O
- NADPH (MNXM738702; chebi:57783), C21H26N7O17P3, charge -4, SMILES NC(=O)C1=CN([C@@H]2O[C@H](COP(=O)([O-])OP(=O)([O-])OC[C@H]3O[C@@H](N4C=NC5=C4N=CN=C5N)[C@H](OP(=O)([O-])[O-])[C@@H]3O)[C@@H](O)[C@H]2O)C=CC1
- NADP(+) (MNXM5; chebi:58349), C21H25N7O17P3, charge -3, SMILES NC(=O)C1=CC=C[N+]([C@@H]2O[C@H](COP(=O)([O-])OP(=O)([O-])OC[C@H]3O[C@@H](N4C=NC5=C4N=CN=C5N)[C@H](OP(=O)([O-])[O-])[C@@H]3O)[C@@H](O)[C@H]2O)=C1
- glyceollin I (MNXM734168; chebi:16470), C20H18O5, charge 0, SMILES CC1(C)C=CC2=C(C=CC3=C2OC[C@@]2(O)C4=C(C=C(O)C=C4)O[C@@H]32)O1
- H2O (WATER; mnx:WATER), H2O, charge 0, SMILES [H]O[H]

The same reaction in each source database:
- ModelSEED: NADPH + O2 + H+ + Glyceocarpin = 2 H2O + NADP + Glyceollin

Names: 2-dimethylallyl-(6aS,11aS)-3,6a,9-trihydroxypterocarpan,NADPH:oxygen oxidoreductase (cyclizing); 2-dimethylallyl-(6aS,11aS)-3,6a,9-trihydroxypterocarpan,NADPH:oxygen; R07356; oxidoreductase (cyclizing)
EC numbers: 1.14.13.85 (Transferred entry: 1.14.14.135)
Source identifiers: ModelSEED rxn07250
MetaNetX MNXR135548
